flavanone
organism not stated, Comparative Toxicogenomics Database, MeSH C028610

Flavanone binds to protein:
- AR (PMID 25349334)

Flavanone results in decreased activity of protein:
- SLC22A2 (PMID 37057715)
